Organism: Homo sapiens
Source: PanglaoDB, organ

Members (228):
1. ABCA3, ABCC4, ACKR3, ADAM10, ADGRE5, AGPAT1, AHSG, AHSP, ALAD, ALAS2, ALDH2, ALOX12, ALOX5AP, ANGPT1, APOA1, AQP1, ARG1, ARHGAP10, ARHGDIB, ASNS, ATP2A3, ATP8A1, BCL11A, BGLAP, BIN2, BPGM, C0HKE8, C2orf88, CA2, CAVIN2, CCL5, CCNA2, CCR1, CCR3, CCR4, CD109, CD226, CD36, CD40, CD40LG, CD44, CD46, CD47, CD55, CD69, CD84, CD9, CDH1, CDKN2D, CEACAM1
2. CFP, CGA, CLEC1B, COX6B2, CRLF2, CTSA, CXCL14, CXCR4, CYP2U1, DAB2, DCAF12, EDRF1, ENG, EPB41, EPB41L2, EPB42, EPOR, ERMAP, ERO1A, ESAM, ETS1, F11R, F13A1, F2R, F5, F7, FCGR2A, FECH, FERMT3, FHL1, FOLR1, FOSB, GATA1, GH1, GNG11, GP1BA, GP1BB, GP5, GP9, GPX1, GRAP2, GRSF1, GYPA, GYPB, GYPC, H2BC12, H2BC7, H3C11, HBA2, HBB
3. HBD, HBG1, HBG2, HBM, HEMGN, HEXA, HFE, HLA-A, HMBS, HTATSF1, IGBP1, IL1A, IL33, ILK, ITGA2, ITGA2B, ITGA4, ITGB1, ITGB2, ITGB3, KCNN4, KEL, KIT, KLF1, KMT5A, LAPTM5, LGALS8, LMNB1, LMO2, LOX, LRP8, LRRC32, LTBR, MAP3K7CL, MAPK14, MFSD2B, MMRN1, MPIG6B, MPL, MYL9, Mgu, NCOA4, NOD2, NOX5, NRGN, O55186, OST4, P04444, P08905, P13634
4. P2RY12, P35175, PALLD, PAN3, PDLIM1, PDZK1IP1, PECAM1, PF4, PFAS, PIEZO1, PKLR, PLEK, PNPO, PPBP, PPDPF, PREX1, PRKAR2B, PRKCD, PTCRA, PTGS1, PTGS2, Q9Z0S4, RAP1B, RASGRP2, RBM38, RGS18, RHAG, RHD, RSAD2, RTL8B, RUVBL1, S100A8, S100A9, SCARB1, SELP, SELPLG, SERPINE1, SH3BGRL2, SIRT3, SLC11A2, SLC17A9, SLC25A37, SLC25A39, SLC26A4, SLC2A3, SLC4A1, SMOX, SNCA, SPARC, SPN
5. SRGN, STX11, TAL1, TFR2, TFRC, THBS1, THRB, TLR1, TLR4, TLR6, TMCC2, TNFSF14, TREML1, TREML2, TSPAN33, TSPO2, TUBB1, UBB, UBE2O, UCP2, UCP3, UROD, USE1, VAMP5, VEGFA, VWF, WIPF1, WRN

Category: Blood